Reaction: 2 NADH + Blue pigment = 2 NAD(+) + 3,3'-bipyridine-2,2',5,5',6,6'-hexol
Not balanced or not checked.
Compounds:
- NADH (MNXM10; chebi:57945), C21H27N7O14P2, charge -2, SMILES NC(=O)C1=CN([C@@H]2O[C@H](COP(=O)([O-])OP(=O)([O-])OC[C@H]3O[C@@H](N4C=NC5=C4N=CN=C5N)[C@H](O)[C@@H]3O)[C@@H](O)[C@H]2O)C=CC1
- Blue pigment (MNXM1372590; seedM:cpd14873), C10H6N2O6, charge 0, SMILES O=C1C/C(=C2/CC(=O)C(=O)NC2=O)C(=O)NC1=O
- NAD(+) (MNXM8; chebi:57540), C21H26N7O14P2, charge -1, SMILES NC(=O)C1=CC=C[N+]([C@@H]2O[C@H](COP(=O)([O-])OP(=O)([O-])OC[C@H]3O[C@@H](N4C=NC5=C4N=CN=C5N)[C@H](O)[C@@H]3O)[C@@H](O)[C@H]2O)=C1
- 3,3'-bipyridine-2,2',5,5',6,6'-hexol (MNXM97073; chebi:64999), C10H8N2O6, charge 0, SMILES OC1=NC(O)=C(O)C=C1C1=CC(O)=C(O)N=C1O

The same reaction in each source database:
- ModelSEED: 2 NAD + 3,3'-bipyridine-2,2',5,5',6,6'-hexol = 2 NADH + 2 H+ + Blue pigment

Names: nicotine blue oxidoreductase; RXN-13069.c.metaexp.NAD_NADH
EC numbers: 1.1.1.-
Source identifiers: ModelSEED rxn37177
MetaNetX MNXR182226
